Reaction: diphosphate (MNXM11) + AMP (MNXM728294) = ATP (MNXM3) + Ribonucleotides (MNXM737916)
Not balanced or not checked.
Compounds:
- diphosphate (MNXM11; chebi:33019), HO7P2, charge -3, SMILES [H]OP(=O)([O-])OP(=O)([O-])[O-]
- AMP (MNXM728294; chebi:456215), C10H12N5O7P, charge -2, SMILES NC1=NC=NC2=C1N=CN2[C@@H]1O[C@H](COP(=O)([O-])[O-])[C@@H](O)[C@H]1O
- ATP (MNXM3; chebi:30616), C10H12N5O13P3, charge -4, SMILES NC1=NC=NC2=C1N=CN2[C@@H]1O[C@H](COP(=O)([O-])OP(=O)([O-])OP(=O)([O-])[O-])[C@@H](O)[C@H]1O
- Ribonucleotides (MNXM737916; seedM:cpd28111), C5H8O7P*, charge -2, SMILES [*][C@@H]1O[C@H](COP(=O)([O-])[O-])[C@@H](O)[C@H]1O

The same reaction in each source database:
- ModelSEED: ATP + Ribonucleotides = PPi + AMP

Names: RNA ligase; RNA ligase (ATP); RNA-LIGASE-ATP-RXN.c; poly(ribonucleotide):poly(ribonucleotide) ligase (AMP-forming); polyribonucleotide ligase; polyribonucleotide synthase (ATP); ribonucleic ligase
EC numbers: 6.5.1.3 (RNA ligase (ATP))
Source identifiers: ModelSEED rxn20790
MetaNetX MNXR175728
